Gdap1 (MGI:MGI:1338002)
Organism: Mus musculus
Type: Gene Ontology causal activity model

Annotated activities:
- Gdap1 acts causally upstream of or within response to retinoic acid [PMID 10217254]